betalamic acid biosynthesis (MetaCyc pathway; reactions matched in BKMS-react)

1. 4,5-seco-Dopa <=> Betalamic acid + H2O
   enzyme:  (EC SPONTANEOUS)
   note: spontaneous; natural substrates
   ids: KEGG R08837; MetaCyc RXN-8461
2. L-tyrosine + 5,6,7,8-tetrahydropteridine + dioxygen = L-dopa + 4a-hydroxytetrahydropteridine
   enzyme: tyrosine 3-monooxygenase (EC 1.14.16.2) [Homo sapiens TH; Mus musculus Th]
   note: natural substrates
   ids: MetaCyc TYROSINE-3-MONOOXYGENASE-RXN
3. L-dopa + O2 = 4-(L-alanin-3-yl)-2-hydroxy-cis,cis-muconate 6-semialdehyde
   enzyme:  (EC 1.13.11); stizolobate synthase (EC 1.13.11.29) [Escherichia coli K-12 ygiD]
   note: subsequently R04598 or R04599; natural substrates
   ids: KEGG R02075,R08836; MetaCyc RXN-8460; BRENDA BR37128
Gene names in square brackets are Swiss-Prot proteins with that EC number.